Organism: Staphylococcus aureus (strain Mu3 / ATCC 700698)

Member: 2-succinyl-5-enolpyruvyl-6-hydroxy-3-cyclohexene-1-carboxylate synthase, gene menD (SAHV_1036), UniProt A7X0S7, EC 2.2.1.9
  isochorismate + 2-oxoglutarate + H(+) = 5-enolpyruvoyl-6-hydroxy-2-succinyl-cyclohex-3-ene-1-carboxylate + CO2 [RHEA:25593]
  Cofactors: Mg(2+), Mn(2+), thiamine diphosphate
  Function: Catalyzes the thiamine diphosphate-dependent decarboxylation of 2-oxoglutarate and the subsequent addition of the resulting succinic semialdehyde-thiamine pyrophosphate anion to isochorismate to yield 2-succinyl-5-enolpyruvyl-6-hydroxy-3-cyclohexene-1-carboxylate (SEPHCHC).
  Evidence for the pathway: by sequence model
Member: 2-succinylbenzoate--CoA ligase, gene menE (SAHV_1782), UniProt A7X3P0, EC 6.2.1.26
  2-succinylbenzoate + ATP + CoA = 2-succinylbenzoyl-CoA + AMP + diphosphate [RHEA:17009]
  Evidence for the pathway: by sequence model

Sub-pathway: menaquinol from 1,4-dihydroxy-2-naphthoate
Step 2 of 2: Demethylmenaquinone methyltransferase, gene menG (SAHV_1459), UniProt A7X2H6, EC 2.1.1.163
  a 2-demethylmenaquinol + S-adenosyl-L-methionine = a menaquinol + S-adenosyl-L-homocysteine + H(+) [RHEA:42640]
  Function: Methyltransferase required for the conversion of demethylmenaquinol (DMKH2) to menaquinol (MKH2).
  Evidence for the pathway: by sequence model

Pathway: menaquinone biosynthesis (quinol/quinone metabolism) in Staphylococcus aureus (strain Mu3 / ATCC 700698).
